Glycolysis/gluconeogenesis in Homo sapiens
Subsystem of Recon3D, a genome-scale metabolic model of Homo sapiens, version 3.01. It holds 45 reactions and 81 genes.

reaction | equation | compartment | EC | gene rule | PMID
Alcohol Dehydrogenase, Forward Rxn (Ethanol -> Acetaldehyde) | NAD+ + Ethanol -> H+ + NADH + Acetaldehyde | cytosol | 1.1.1.1 | (ADH1B and ADH1C) or ADHFE1 or (ADH1B and ADH1A) or ADH4 or ADH6 or PTGR3 or ADH1C or ADH1A or ADH5 or ADH1B or ADH1C or PTGR3 or ADH7 or (ADH1C and ADH1A) | 11762128, 12592711
Aldehyde Dehydrogenase (Acetaldehyde, NADP) | H2O + NADP+ + Acetaldehyde -> 2 H+ + NADPH + Acetate | cytosol | 1.2.1.4 | ALDH9A1 or ALDH3B1 or ALDH3A1 or ALDH1A2 or ALDH1A2 or ALDH3B2 or ALDH1A2 or ALDH3A2 or ALDH1B1 | 12616643
Acetyl Coenzyme A Synthetase | ATP + CoA + Acetate -> Acetyl Coenzyme A + AMP + Diphosphate | cytosol | 6.2.1.1 | AACS or ACSS2 or ACSS2 | 10843999, 12623130
Aldehyde Dehydrogenase (Acetaldehyde, NAD) | H2O + NAD+ + Acetaldehyde -> 2 H+ + NADH + Acetate | cytosol | 1.2.1.3 | ALDH3A1 or ALDH7A1 or ALDH1A2 or ALDH3A2 or ALDH3B2 or ALDH1A2 or ALDH3B1 or ALDH1A1 or ALDH1A2 or ALDH9A1 or ALDH1A3 or ALDH1B1 | 12616643
Alcohol Dehydrogenase (Ethanol, NADP), Forward Reaction | NADP+ + Ethanol -> H+ + NADPH + Acetaldehyde | cytosol | 1.1.1.2 | AKR1A1 or AKR1A1 | 11003211, 14576493, 19382904, 19382905
Aldehyde Dehydrogenase (Acetylaldehyde, NAD), Mitochondrial | H2O + NAD+ + Acetaldehyde -> 2 H+ + NADH + Acetate | mitochondrion | 1.2.1.3 | ALDH1B1 or ALDH2 | 18983992, 18983993, 19382904, 19382905
Acetyl Coenzyme A Synthetase | CoA + ATP + Acetate -> Acetyl Coenzyme A + AMP + Diphosphate | mitochondrion | 6.2.1.1 | ACSS1 | 11150295, 4326157
Catalase A, Peroxisomal (Ethanol) | Hydrogen Peroxide + Ethanol -> Acetaldehyde + 2 H2O | peroxisome | 1.11.1.6 | CAT | 19382904, 19382905, 8769411
Ethanol Monooxygenase | Oxygen + H+ + NADPH + Ethanol -> 2 H2O + NADP+ + Acetaldehyde | cytosol | - | CYP2E1 | 10620320, 17084996, 17084997
Glycerol-3-Phosphate Dehydrogenase (FAD), Mitochondrial | FAD [mitochondrion] + Glycerol 3-Phosphate [cytosol] -> FADH2 [mitochondrion] + Dihydroxyacetone Phosphate [cytosol] | several | 1.1.99.5 | GPD2 | 11385633, 8549872
Fructose-Bisphosphate Aldolase | D-Fructose 1,6-Bisphosphate <-> Dihydroxyacetone Phosphate + Glyceraldehyde 3-Phosphate | cytosol | 4.1.2.13 | ALDOA or ALDOA or ALDOA or ALDOC or ALDOB | 12626877, 6765112
Triose-Phosphate Isomerase | Dihydroxyacetone Phosphate <-> Glyceraldehyde 3-Phosphate | cytosol | 5.3.1.1 | TPI1 or TPI1P2 | 18456264, 18840520, 2579079, 999837
Glyceraldehyde-3-Phosphate Dehydrogenase | Orthophosphate + NAD+ + Glyceraldehyde 3-Phosphate <-> H+ + NADH + 3-Phospho-D-Glyceroyl Phosphate | cytosol | 1.2.1.12 | GAPDH or GAPDHS | 10714828
Diphosphoglyceromutase | 3-Phospho-D-Glyceroyl Phosphate <-> H+ + 2,3-Bisphosphonato-D-Glycerate | cytosol | 5.4.2.1 | BPGM or PGAM1 or PGAM2 or PGAM2 or BPGM | 15949708, 17052986
Diphosphoglycerate Phosphatase | H2O + 2,3-Bisphosphonato-D-Glycerate -> Orthophosphate + 3-Phospho-D-Glycerate | cytosol | 5.4.2.4 | BPGM or PGAM1 or PGAM2 or PGAM2 or BPGM | 15949708, 17052986
Phosphoglycerate Kinase | ATP + 3-Phospho-D-Glycerate <-> ADP + 3-Phospho-D-Glyceroyl Phosphate | cytosol | 2.7.2.3 | PGK1 or MIA3 or PGK2 | -
Acylphosphatase | H2O + 3-Phospho-D-Glyceroyl Phosphate -> H+ + Orthophosphate + 3-Phospho-D-Glycerate | cytosol | 3.6.1.7 | RWDD2A or ACYP2 or ACYP1 or ACYP1 | 3039264, 7796909
Phosphoglycerate Mutase | 2-Phospho-D-Glycerate <-> 3-Phospho-D-Glycerate | cytosol | 5.4.2.1 | BPGM or PGAM1 or PGAM2 or PGAM2 or BPGM | 254224, 28245076, 28245077
Pyruvate Dehydrogenase | NAD+ + CoA + Pyruvate -> NADH + CO2 + Acetyl Coenzyme A | mitochondrion | 1.2.1, 1.2.1.51, 1.2.4.1 | (DLD and PDHX) and (PDHA2 and PDHB) and (DLAT) or (DLD and PDHX) and (PDHA1 and PDHB) and (DLAT) | 12372595, 16436377
Phosphoenolpyruvate Carboxykinase (GTP) | GTP + Oxaloacetate -> CO2 + GDP + Phosphoenolpyruvate | mitochondrion | 4.1.1.32 | PCK2 or PCK1 | 8645161
(S)-Lactate:NAD+ Oxidoreductase | NAD+ + (S)-Lactate <-> H+ + NADH + Pyruvate | peroxisome | 1.1.1.27 | LDHB or LDHA or LDHC | 12042361, 17045662, 7449128, 9927705
Sn-Glycerol-3-Phosphate:NAD+ 2-Oxidoreductase | NAD+ + Glycerol 3-Phosphate <-> H+ + NADH + Dihydroxyacetone Phosphate | peroxisome | 1.1.1.8 | GPD1 | 17045662, 7772607
Enolase | 2-Phospho-D-Glycerate <-> H2O + Phosphoenolpyruvate | cytosol | 4.2.1.11 | ENO1 or ENO3 or ENO3 or ENO2 | 5939, 6626557
GTP:Pyruvate O2-Phosphotransferase | H+ + Phosphoenolpyruvate + GDP -> Pyruvate + GTP | cytosol | 2.7.1.40 | PKLR | 1009117, 7154942
Phosphoenolpyruvate Carboxykinase (GTP) | Oxaloacetate + GTP -> CO2 + Phosphoenolpyruvate + GDP | cytosol | 4.1.1.32 | PCK1 | 17211624, 17888579, 17888580, 8325643
CTP:Pyruvate O2-Phosphotransferase | H+ + Phosphoenolpyruvate + Cytidine-5'-DIphosphate -> Pyruvate + Cytidine-5'-Triphosphate | cytosol | 2.7.1.40 | PKLR | 1009117, 7154942
L-Lactate Dehydrogenase | NAD+ + (S)-Lactate <-> H+ + Pyruvate + NADH | cytosol | 1.1.1.27 | (LDHB and LDHA) or LDHAL6A or LDHC or LDHA or LDHC or UEVLD or LDHB or LDHAL6B | 11377399, 15240094, 2440048
UTP:Pyruvate O2-Phosphotransferase | H+ + Uridine Diphosphate + Phosphoenolpyruvate -> Pyruvate + Uridine-5'-TrIphosphate | cytosol | 2.7.1.40 | PKLR | 1009117, 7154942
DATP:Pyruvate O2-Phosphotransferase | H+ + Phosphoenolpyruvate + Deoxyadenosine Diphosphate -> Pyruvate + Deoxyadenosine Triphosphate | cytosol | 2.7.1.40 | PKLR | 1009117, 7154942
Hexokinase | Deoxyadenosine Triphosphate + D-Glucose -> H+ + Deoxyadenosine Diphosphate + D-Glucose 6-Phosphate | cytosol | 2.7.1.1 | GCK or HK1 or HK2 or HK3 | 16906315, 7061426, 7150652, 8717435
Glucose-6-Phosphate Isomerase | D-Glucose 6-Phosphate <-> D-Fructose 6-Phosphate | cytosol | 5.3.1.9 | GPI | 19064002, 2241164, 8530082
Phosphofructokinase | ATP + D-Fructose 6-Phosphate -> H+ + ADP + D-Fructose 1,6-Bisphosphate | cytosol | 2.7.1.11 | PFKP or PFKL or (PFKP and PFKL) or (PFKP and PFKM) or PFKM or (PFKP and PFKL) or PFKL or (PFKL and PFKM) or (PFKM and PFKL) | -
Fructose-Bisphosphatase | H2O + D-Fructose 1,6-Bisphosphate -> Orthophosphate + D-Fructose 6-Phosphate | cytosol | 3.1.3.11 | FBP1 or FBP2 | 9678974
Beta-D-Glucose 6-Phosphate Ketol-Isomerase | Beta-D-Glucose-6-Phosphate <-> D-Fructose 6-Phosphate | cytosol | 5.3.1.9 | GPI | -
Phosphoglucomutase | D-Glucose 1-Phosphate <-> D-Glucose 6-Phosphate | cytosol | 5.4.2.2 | PGM1 or PGM2 | 4829444
Alpha-D-Glucose 6-Phosphate Ketol-Isomerase | Beta-D-Glucose-6-Phosphate <-> D-Glucose 6-Phosphate | cytosol | 5.3.1.9 | GPI | -
DATP:Pyruvate O2-Phosphotransferase | H+ + Phosphoenolpyruvate + Deoxyguanosine-5'-Diphosphate -> Pyruvate + Deoxyguanosine-5'-Triphosphate | cytosol | 2.7.1.40 | PKLR | 1009117, 7154942
Pyruvate Kinase | H+ + ADP + Phosphoenolpyruvate -> ATP + Pyruvate | cytosol | 2.7.1.40 | PKM or PKLR or PKM or PKLR or PKM | -
D-Glucose 1-Epimerase | Beta-D-Glucose <-> D-Glucose | cytosol | 5.1.3.3 | GALM | -
Hexokinase | Iinosine-5'-Triphosphate + D-Glucose -> H+ + Inosine-5'-Diphosphate + D-Glucose 6-Phosphate | cytosol | 2.7.1.1 | GCK or HK1 or HK2 or HK3 | 16906315, 7061426, 7150652, 8717435
Hexokinase (D-Glucose:ATP) | ATP + D-Glucose -> H+ + ADP + D-Glucose 6-Phosphate | cytosol | 2.7.1.1, 2.7.1.2 | HK1 or HKDC1 or GCK or HK1 or HK2 or GCK or HK1 or GCK or HK1 or HK3 or HK1 | -
Hexokinase | ATP + Beta-D-Glucose -> H+ + ADP + Beta-D-Glucose-6-Phosphate | cytosol | 2.7.1.1, 2.7.1.2 | GCK or HKDC1 or HK1 or HK2 or HK3 | -
ADP:D-Glucose 6-Phosphotransferase | ADP + Beta-D-Glucose -> H+ + AMP + Beta-D-Glucose-6-Phosphate | cytosol | 2.7.1.147 | ADPGK | -
Carbamoyl Phosphate Phosphotransferase, Endoplasmic Reticulum | H+ + D-Glucose + Carbamoyl Phosphate -> CO2 + Ammonium + D-Glucose 6-Phosphate | endoplasmic reticulum | 1.11.1.6 | G6PC1 or G6PC2 or G6PC3 | 11946414, 8384451
Glucose-6-Phosphate Phosphatase, Edoplasmic Reticular | H2O + D-Glucose 6-Phosphate -> D-Glucose + Orthophosphate | endoplasmic reticulum | 3.1.3.9 | G6PC2 or G6PC1 or G6PC3 | 10078553, 11297555, 12370122, 12965222, 13129915, 15044018, 8211187, 8407995, 9497333